Organism: Homo sapiens
Source: CORUM
Cell line: brain
Purification: anti tag coimmunoprecipitation; chromatin immunoprecipitation assay; tandem affinity purification
Reference: PMID 15607978

Subunits (10):
- ACTB (actin beta): Actin, cytoplasmic 1
- HSPA4 (heat shock protein family A (Hsp70) member 4): Heat shock 70 kDa protein 4
- MYH10 (myosin heavy chain 10): Myosin-10
- NONO (non-POU domain containing octamer binding): Non-POU domain-containing octamer-binding protein
- NPM1 (nucleophosmin 1): Nucleophosmin
- NUCLEOLIN (nucleolin multifunctional protein): Nucleolin
- PARP1 (poly(ADP-ribose) polymerase 1): Poly [ADP-ribose] polymerase 1
- RAD50 (RAD50 double strand break repair protein): DNA repair protein RAD50
- TLE1 (TLE family member 1, transcriptional corepressor): Transducin-like enhancer protein 1
- TOP2B (DNA topoisomerase II beta): DNA topoisomerase 2-beta

Complex: TLE1 corepressor complex
The TLE1 complex is required for HES1-mediated transcription repression. PARP1 is inactive in the TLE1 complex. After Ca(2+) induction, kinase CaMKII-delta activates PARP1 leading to dismissal of the TLE1 corepresspor complex from HES1.
Synonyms: MASH1 promoter-corepressor complex
Functions: DNA binding; protein binding; nucleus; neuron differentiation; negative regulation of DNA-templated transcription; regulation of DNA-binding transcription factor activity
